Pathway: AMP biosynthesis via salvage pathway
Organism: Rhodococcus jostii (strain RHA1)

Class: Purine metabolism

Sub-pathway: AMP from adenine
Step 1 of 1: Adenine phosphoribosyltransferase, gene apt (RHA1_ro06899), UniProt Q0S1C1, EC 2.4.2.7
  AMP + diphosphate = 5-phospho-alpha-D-ribose 1-diphosphate + adenine [RHEA:16609]
  Location: Cytoplasm
  Function: Catalyzes a salvage reaction resulting in the formation of AMP, that is energically less costly than de novo synthesis.
  Evidence for the pathway: by sequence model
